Utilization of proline

Organism: Bacillus subtilis 168
Source: SubtiWiki functional category

Parent categories: Metabolism > Amino acid/ nitrogen metabolism > Utilization of amino acids

Genes and their functions:
- gabP (BSU_06310): utilization of gamma-amino butyric acid
   product: gamma-aminobutyrate permease
   reaction: uptake of gamma-amino butyrate [PMID 24142252]; minor transporter for proline (allows growth with proline in the absence of the major transporters putP and opuE) [PMID 24142252]
   localization: cell membrane (according to UniProt)
- opuE (BSU_06660): compatible solute transport
   product: proline transporter
   localization: cell membrane (according to UniProt)
- putB (BSU_03200): proline utilization
   product: proline dehydrogenase (L-proline, FAD)
   EC: 1.5.99.8
   reaction: quinone + L-proline => (S)-1-pyrroline-5-carboxylate + quinol + H+ (according to UniProt)
   cofactors: FAD (according to UniProt)
- putC (BSU_03210): proline utilization
   product: 1-pyrroline-5-carboxylate dehydrogenase
   EC: 1.5.1.12
   reaction: H2O + L-glutamate 5-semialdehyde + NAD+ => 2 H+ + L-glutamate + NADH (according to UniProt)
- putP (BSU_03220): proline uptake
   product: high affinity proline permease
   reaction: uptake of proline coupled to the uptake of sodium ions
   localization: cell membrane (according to UniProt)
- putR (BSU_03230): regulation of proline utilization
   product: transcriptional activator (PucR family)
   reaction: transcription activation of the proline utilization operon putB-putC-putP in the presence of proline  [PMID 21840319, 21964733]
   cofactors: proline acts as co-activator  [PMID 21840319]
   effectors: proline activates PutR  [PMID 21840319]
